Repositioning of Antiparasitic Drugs for Tumor Treatment
Repositioning of Antiparasitic Drugs for Tumor Treatment. Yan-Qi Li, et al. Front Oncol. 2021;11:670804. PMC8117216, F1

Efficacy of macrolide antiparasitic drugs in cancer. Apoptosis is the chief mechanism used by macrolide drugs to kill cancer cells. Macrolides trigger apoptosis through the (1) mitochondrial pathway, (2) cell cycle arrest, and (3) inhibition of the current of Ca2+ ion-activated Cl- channels. Other than apoptosis, macrolides can cause autophagic death of cancer cells by (4) degrading PAK1. When used for cancer cells, macrolides show selectivity for CSCs by (5) inhibiting stem cell genes and inactivating PAK1. Macrolides also reverse the abnormal epigenetics of tumor cells through (6) the combination of PAH2 and SID domain. By binding to the extracellular segment of EGFR, macrolides can (7) inhibit the transcription of P-gp, thereby reversing tumor resistance in which MDR and MASTA1 are also involved.

Candidate Homo sapiens genes, from OCR of the figure and alias matching: PAK1, NANOG, SOX2, BAX, MTOR, MAST1, CD24, CD44
Candidate Mus musculus genes, from OCR of the figure and alias matching: Pak1, Nanog, Bax, Bc1, ci, Mtor, Mast1, Cd44
